Category: Somatotrophinoma, Familial
Organism: Homo sapiens
Source: DisGeNet, disease

Members (5):
AIP, GH1, GNAS, GPR101, PRL